Regulation role of pyroptosis in renal inflammation and fibrosis
Pyroptosis in renal inflammation and fibrosis: current knowledge and clinical significance. Ya Liu, et al. Cell Death Dis. 2023 Jul;14(7):472. PMC10374588, F5

Inflammatory factors, bacteria, viruses, toxic metabolic injuries, and other exogenous and endogenous danger signals can induce the initiation of renal inflammation and fibrosis. In this process, renal resident cells and macrophages activate the NF-κB pathway when they recognize DAMPs or PAMPs, which results in the production of pro-IL-1β/18. Subsequently, the activated NLRP3 inflammasome induces pro-caspase-1 autocleavage, and activated caspase-1 cleaves GSDMD to produce GSDMD-NT, which Induces the formation of holes in the plasma membrane. The release of inflammatory cytokines such as IL-1β, IL-18, and TNF-α stimulates the secretion of TGF-1β and increases the expression of the TGF-β receptor. Meanwhile, fibrotic factors such as TGF-1β accelerate the trans-differentiation of fibroblasts into myofibroblasts in the renal stromal region. Myofibroblast activation leads to excessive deposition of ECM, such as α-SMA and collegen, ultimately resulting in renal fibrosis.

Text mining of the figure suggests these Homo sapiens genes: TLR4, NFKB1, GSDMD, IL18, IL13, COL6A1, COL6A2, COL6A3, COL6A5, COL6A6, COL7A1, COL8A1, COL8A2, COL9A1, COL9A2, COL9A3, COL10A1, COL11A1, COL11A2, COL12A1, COL13A1, COL14A1, COL15A1, COL16A1, COL17A1, COL18A1, COL19A1, COL20A1, COL21A1, COL22A1, COL23A1, COL24A1, COL25A1, COL26A1, COL27A1, COL28A1, COL1A1, COL1A2, COL4A1, COL4A2, COL4A3, COL4A4, COL4A5, COL4A6, COL5A1, COL5A2, COL5A3, MMP1, MMP2, MMP3, MMP7, MMP8, MMP9, MMP10, MMP11, MMP12, MMP13, MMP14, MMP15, MMP16, MMP17, MMP19, MMP20, MMP21, MMP23B, MMP24, MMP25, MMP26, MMP27, MMP28, ACTA1, IL1R1, TGFBR1, TGFBR2, TGFBR3
